2010002N04Rik: innate immunity interactions
Curated in InnateDB. Organism: Mus musculus.

- Stat4 interacts with 2010002N04Rik (transcriptional regulation; 2010002N04Rik dna). chromatin immunoprecipitation array, CD4-positive helper T cell, PMID 19710469